Pathway figure: Simplified diagram of the 5-fluorouracil (5FU) conversion system
Paper: 5-Fluorouracil Conversion Pathway Mutations in Gastric Cancer. Alessio Biagioni, et al. Biology (Basel). 2020 Sep;9(9):265. PMC7563957, F1
Automatic matches of the figure's words to Homo sapiens gene names (unchecked): RRM2, RRM1, TYMS, TK1, NT5E, TYMP, PPAT

Caption: A simplified diagram of the 5-fluorouracil (5FU) conversion system. Uridine phosphorylase (UP), uridine kinase (UK), fluorouridine (FUR), orotate phosphoribosyltransferase (OPRT), fluorouridine monophosphate (FUMP), ribosyl reductase complexes (RRM1/2), fluorodeoxyuridine monophosphate (FdUMP), thymidylate synthase (TYMS), thymidine phosphorylase (TYMP), fluorodeoxyuridine (FdU), thymidine kinase 1 (TK1), nucleotidase (NT5E), uridine monophosphate synthase (UMPS), phosphoribosyl pyrophosphate amidotransferase (PPAT), and fluorouridine diphosphate (FUDP).
